Automatic matches of the figure's words to Homo sapiens gene names (unchecked): ADCYAP1, ADM, ADM2, AGRP, AGT, APLN, AVP, CALCA, CALCB, CCK, CHGA, CRH, GAL, GALP, GAST, GHRH, GHRL, GIP, GRP, HCRT, IAPP, IGF1, IGF2, INS, KISS1, KNG1, LEP, MLN, NMS, NMU, NPB, NPFF, NPS, NPVF, NPW, NPY, NTS, OXT, PDYN, PENK, PMCH, PNOC, POMC, PPY, PRL, PRLH, PTHLH, PYY, RLN1, RLN2, RLN3, SCT, SST, TRH, UCN, UCN2, UCN3, UTS2, VIP, NPPA, NPPB, NPPC, EDN1, EDN2, EDN3, TAC1, TAC3, TAC4, GNRH1, GNRH2, OMA1, ERVK-8, ERVK-10, ERVK-9, ERVK-21, ERVK-18, ERVK-25, ERVK-24, ERVK-19

Caption: Schematic of classical and non-classical neurotransmitters and neuropeptides. Top panel Classical neurotransmitters are typically synthesized in the presynaptic cell and packaged into synaptic vesicles. Upon stimulation, vesicles fuse with the membrane and release the neurotransmitters into the synaptic cleft where the neurotransmitters can bind to postsynaptic receptors to elicit their effects. Neurotransmitters in the synaptic cleft are removed by reuptake or are degraded. Classical neuropeptides are derived from precursors synthesized in the rough endoplasmic reticulum (ER). Proteolytic processing begins in the trans-Golgi network or immature secretory vesicles and continues in the maturing vesicles. Classical neuropeptides are packaged into dense core vesicles, which can also contain classical neurotransmitters. Upon stimulation, vesicles fuse with the membrane to release their contents. Classical neuropeptides typically elicit their effects on G-protein coupled receptors and are eliminated by extracellular peptidases. Bottom panel Non-classical neurotransmitters and the proposed pathway of non-classical neuropeptides. Non-classical neurotransmitters are synthesized from their precursors upon stimulation of the signaling cell and are not stored in vesicles. Examples such as anandamide and 2-arachidonoylglycerol are derived from lipid precursors while nitric oxide is produced from arginine. Once produced, non-classical neurotransmitters are rapidly secreted and act upon receptors or other targets which can be membrane-bound or intracellular. Non-classical signaling can proceed in a retrograde manner as it does not require synaptic transmission. In our proposed model, non-classical neuropeptides are derived from intracellular proteins by the action of proteases. The peptides are then secreted by an unknown mechanism, and elicit their effects on receptors or other targets. Although some of these targets may be distinct from the targets of classical neurotransmitters, some may also be common. For example, the hemopressins, a family of putative non-classical neuropeptides, bind to CB1 receptors which are also the target of the non-classical neurotransmitters anandamide and 2-arachidonoylglycerol
Paper: Hemopressin and Other Bioactive Peptides from Cytosolic Proteins: Are These Non-Classical Neuropeptides?. Julia S. Gelman, et al. AAPS J. 2010 Sep;12(3):279-289. PMC2895439, F1
Pathway figure: Schematic of classical and non-classical neurotransmitters and neuropeptides
